Regulon: MetJ regulon
Organism: Alteromonadales bacterium TW-7
Source: RegPrecise 3
Regulator type: Transcription factor
Regulation mode: repressor
Size: 13 genes in 8 operons
Method: comparative genomics reconstruction; positions are relative to the first gene's start codon
Biological process: Methionine metabolism; Methionine biosynthesis
Effector: S-adenosylmethionine
Regulator family: MetJ
Regulator locus tag: ATW7_17923
Regulog: MetJ - Alteromonadales

Regulated operons:
Operon metJ
  Sites: GGATGTTT-(0)-AGACGTCT at -179 (score 6.8); AGATGTCA-(0)-AAACATTT at -140 (score 5.7)
  metJ (ATW7_17923): S-adenosylmethionine-responsive transcriptional repressor MetJ
Operon metA-metH2-metH
  Site: AGACATCT-(0)-ATACATCT at -82 (score 7.4)
  metA (ATW7_10333): Homoserine O-succinyltransferase (EC 2.3.1.46)
  metH2 (ATW7_10328): 5-methyltetrahydrofolate--homocysteine methyltransferase (EC 2.1.1.13)
  metH (ATW7_10323): 5-methyltetrahydrofolate--homocysteine methyltransferase (EC 2.1.1.13)
Operon metR
  Sites: AGACGTCT-(0)-AGACGTTG at -89 (score 6.8); AGACGTTG-(0)-AAACGTTT at -81 (score 6.1)
  metR (ATW7_06703): Homocysteine-responsive transcriptional regulator of methionine metabolism, LysR family
Operon COG0235-COG4948
  Site: AGACTTCT-(0)-AAACATCT at -54 (score 7.4)
  COG0235 (ATW7_14626): Ribulose-5-phosphate 4-epimerase and related epimerases and aldolases
  COG4948 (ATW7_14621): L-alanine-DL-glutamate epimerase and related enzymes of enolase superfamily
Operon metT
  Sites: AGCCATCT-(0)-ATACATTT at -164 (score 6.6); ATACATTT-(0)-AAACTTCC at -156 (score 5.7)
  metT (ATW7_06968): Methionine transporter MetT, NhaC antiporter family
Operon metB-metL
  Site: AGACGTCT-(0)-AAACATCC at -36 (score 7.6)
  metB (ATW7_17928): Cystathionine gamma-synthase (EC 2.5.1.48)
  metL (ATW7_17933): Aspartokinase (EC 2.7.2.4) / Homoserine dehydrogenase (EC 1.1.1.3)
Operon metF-II
  Sites: ATCTATCT-(0)-AGACGTCT at -65 (score 6.6); AGACGTCT-(0)-AAATGGCT at -57 (score 7.3)
  metF-II (ATW7_04247): 5,10-methylenetetrahydrofolate reductase, non-orthologous isozyme (EC 1.5.1.20)
Operon PF08908-metE2
  Site: AGAAATCT-(0)-AGACGTCT at -245 (score 7.3)
  PF08908 (ATW7_00705): Protein of unknown function DUF1852
  metE2 (ATW7_00710): Methionine synthase II, vitamin-B12 independent (EC 2.1.1.14)
